Organism: Homo sapiens
Source: OmniPath curated transcription factor targets

Targets, with the resources that list them (1):
- IFNB1 (interferon beta 1): CollecTRI, SIGNOR; PMID 16699525

Transcription factor: PIN1 (peptidylprolyl cis/trans isomerase, NIMA-interacting 1)
